# 2-Methyl-trans-aconitate <=> (Z)-But-2-ene-1,2,3-tricarboxylate
KEGG reaction R11264

[Equation]
2-Methyl-trans-aconitate <=> (Z)-But-2-ene-1,2,3-tricarboxylate

[Compounds]
* (Z)-But-2-ene-1,2,3-tricarboxylate (C04225, C7H8O6)
* 2-Methyl-trans-aconitate (C21250, C7H8O6)

[Substrate-product pairs]
* (Z)-But-2-ene-1,2,3-tricarboxylate / 2-Methyl-trans-aconitate (RC03405)

[Pathways]
* Propanoate metabolism (map00640)
* Metabolic pathways (map01100)
* Microbial metabolism in diverse environments (map01120)
* Carbon metabolism (map01200)

[Modules]
* Methylcitrate cycle (M00982)

[Enzymes]
* (EC 5.3.3.-)

[Orthologs]
* 2-methylaconitate isomerase (prpF, K09788)

[Comment]
* 2-methylaconitate isomerase
